Endolysosomal degradation of galactocerebroside sulfate by arylsulfatase A (Human)
Organism: Homo sapiens
Type: Gene Ontology causal activity model

Activities:
1. cerebroside-sulfatase activity, enabled by ARSA [PMID 24294900]
   beta-D-galactosylceramide sulfate(1-) (located in endolysosomal intralumenal vesicle membrane) => N-acyl-beta-D-galactosylsphingosine (located in endolysosomal intralumenal vesicle membrane) + sulfate (located in endolysosome lumen) [PMID 24294900]
   occurs in: endolysosome lumen [PMID 27498570]
   part of: sphingolipid catabolic process [PMID 32431092]
2. galactosylceramidase activity, enabled by GALC [PMID 8281145]
   N-acyl-beta-D-galactosylsphingosine (located in endolysosomal intralumenal vesicle membrane) => N-acylsphingosine (located in endolysosome lumen) + D-galactose (located in endolysosome lumen) [PMID 36370000]
   occurs in: endolysosome lumen [PMID 29323104]
   part of: sphingolipid catabolic process [PMID 8281145]
3. N-acylsphingosine amidohydrolase activity, enabled by ASAH1 [PMID 11451951]
   N-acylsphingosine (located in endolysosome lumen) => sphingosine(1+) (located in endolysosome lumen) + fatty acid anion (located in endolysosome lumen) [11451951, PMID 11451951]
   occurs in: endolysosome lumen [PMID 27498570]
   part of: sphingolipid catabolic process [PMID 11451951]
4. lipid chaperone activity, enabled by PSAP [PMID 8203897]
   N-acylsphingosine (located in endolysosome lumen) => N-acylsphingosine (located in endolysosome lumen) [PMID 29692406, PMID 8281145]
   occurs in: endolysosomal intralumenal vesicle membrane [PMID 27498570]
   part of: sphingolipid catabolic process [PMID 8185598]
5. lipid chaperone activity, enabled by PSAP [PMID 16905746]
   N-acyl-beta-D-galactosylsphingosine (located in endolysosomal intralumenal vesicle membrane) => N-acyl-beta-D-galactosylsphingosine (located in endolysosomal intralumenal vesicle membrane) [PMID 16905746]
   occurs in: endolysosomal intralumenal vesicle membrane [PMID 29323104]
   part of: sphingolipid catabolic process [PMID 16905746]
6. lipid chaperone activity, enabled by PSAP [PMID 19224915]
   beta-D-galactosylceramide sulfate(1-) (located in endolysosomal intralumenal vesicle membrane) => beta-D-galactosylceramide sulfate(1-) (located in endolysosomal intralumenal vesicle membrane) [PMID 19224915]
   occurs in: endolysosomal intralumenal vesicle membrane [PMID 29323104]
   part of: sphingolipid catabolic process [PMID 19224915]

Gene products: ARSA, ASAH1, GALC, PSAP